CsoR regulon
Listeria innocua Clip11262, RegPrecise 3

Biological process: Copper resistance
Effector: Copper ion, (Cu+)
Regulator family: CsoR
Regulator locus tag: lin1968
Regulog: CsoR - Listeriaceae
Regulator type: Transcription factor
Regulation mode: repressor
Size: 3 genes in 1 operons
Method: comparative genomics reconstruction; positions are relative to the first gene's start codon

Regulated operons:
Operon csoR-copA-copZ
  Site: ATACCTATAGGGGGTAT at -50 (score 7.1)
  csoR (lin1968): Copper-sensing transcriptional repressor
  copA (lin1967): Copper-translocating P-type ATPase (EC 3.6.3.4)
  copZ (lin1966): Copper chaperone
